Ligand: Saquinavir
Organism: Homo sapiens

Receptors in cell-cell communication lists:
ABCB1 (ATP-dependent translocase ABCB1): listed by MetaLinksDB; metabolite activation; score 981
HTR1A (5-hydroxytryptamine receptor 1A): listed by MetaLinksDB; metabolite binding; score 234